Candidate Homo sapiens genes, from OCR of the figure and alias matching: PER1, BRD2

Caption: Metabolic compartment of glucose between astroglia and neurons in the neurovascular unit (NVU). Astroglia are interposed between microvessels and neuronal synapses, forming the NVU. Glucose supplied from outside the brain can be transported to and utilized by both astroglia and neurons (red lines). Glucose utilization by cultured astroglia (2–3 pmol/μg protein: red line) is two times higher than that in cultured neurons (1 pmol/μg protein: red broken line), and astroglia produce lactate even under normoxic conditions (aerobic glycolysis). Neuronal activation induces glutamate release from the pre‐synaptic nerve terminal; the glutamate is then taken up by astroglia, and this uptake, in turn, accelerates glucose consumption, leading to further lactate release. Lactate, then, serves as an energy substrate for neurons (astrocyte‐neuron lactate shuttle hypothesis, ANLSH). The basal pentose‐phosphate pathway (PPP) flux measured in cultured astroglia is approximately seven times higher than that in cultured neurons. Neuronal activation induces astroglial glycolysis, leading to increased flux to the PPP. Increases in NADPH in astroglia serve as a redox regulator that maintains the reduced form of glutathione. ① Na+,K+‐ATPase. ② Glucose transporter 1 (GLUT1). ③ Glucose transporter 3 (GLUT3). ④ Monocarboxylate transporter 1 (MCT1) and MCT4 (astrocytic form). ⑤ MCT2 (neuronal form). ⑥ System N transporter (astrocytic form). ⑦ System A transporter (neuronal form). ⑧ Na+‐dependent glutamate transporter‐1 (GLT‐1) and glutamate aspartate transporter (GLAST). ⑨ Fatty acid‐binding protein (FABP).
Paper: Metabolic compartmentalization between astroglia and neurons in physiological and pathophysiological conditions of the neurovascular unit. Shinichi Takahashi. Neuropathology. 2020 Apr;40(2):121-137. PMC7187297, F1
Pathway figure: Metabolic compartment of glucose between astroglia and neurons in the neurovascular unit (NVU)
